Ozone (part 17 of 32)
Mus musculus, Comparative Toxicogenomics Database, MeSH D010126

- [Air Pollutants results in increased abundance of [Ozone co-treated with Soot]] which results in increased expression of LGALS3 mRNA (PMID 34911549)
- [Air Pollutants results in increased abundance of Ozone] which results in increased expression of LGALS3 mRNA (PMID 34911549)
- [Air Pollutants results in increased abundance of [Ozone co-treated with Soot]] which results in decreased expression of LGALS4 mRNA (PMID 34911549)
- [Air Pollutants results in increased abundance of Ozone] which results in decreased expression of LGALS4 mRNA (PMID 27106289, 34911549)
- [Air Pollutants results in increased abundance of [Ozone co-treated with Soot]] which results in increased expression of LHFPL2 mRNA (PMID 34911549)
- [Air Pollutants results in increased abundance of Ozone] which results in increased expression of LHFPL2 mRNA (PMID 34911549)
- [Air Pollutants results in increased abundance of [Ozone co-treated with Soot]] which results in decreased expression of LHFPL6 mRNA (PMID 34911549)
- [Air Pollutants results in increased abundance of [Ozone co-treated with Soot]] which results in increased expression of LIF mRNA (PMID 34911549)
- [Air Pollutants results in increased abundance of Ozone] which results in increased expression of LIF mRNA (PMID 34911549)
- [Air Pollutants results in increased abundance of [Ozone co-treated with Soot]] which results in decreased expression of LIFR mRNA (PMID 34911549)
- [Air Pollutants results in increased abundance of Ozone] which results in decreased expression of LIFR mRNA (PMID 34911549)
- [Air Pollutants results in increased abundance of [Ozone co-treated with Soot]] which results in increased expression of LIG1 mRNA (PMID 34911549)
- [Air Pollutants results in increased abundance of Ozone] which results in increased expression of LIG1 mRNA (PMID 34911549)
- [NOTCH3 gene mutant form affects the susceptibility to Ozone] which results in increased expression of LIG1 mRNA (PMID 25658374)
- [Air Pollutants results in increased abundance of [Ozone co-treated with Soot]] which results in increased expression of LILRA5 mRNA (PMID 34911549)
- [Air Pollutants results in increased abundance of Ozone] which results in increased expression of LILRA5 mRNA (PMID 34911549)
- [NOTCH4 gene mutant form affects the susceptibility to Ozone] which affects the expression of LILRB4 mRNA (PMID 25658374)
- [NOTCH4 gene mutant form affects the susceptibility to Ozone] which affects the expression of LILRB4B mRNA (PMID 25658374)
- [Air Pollutants results in increased abundance of [Ozone co-treated with Soot]] which results in decreased expression of LIMS2 mRNA (PMID 34911549)
- [Air Pollutants results in increased abundance of Ozone] which results in decreased expression of LIMS2 mRNA (PMID 34911549)
- [Air Pollutants results in increased abundance of Ozone] which results in increased expression of LIN7A mRNA (PMID 27106289)
- [Air Pollutants results in increased abundance of [Ozone co-treated with Soot]] which results in increased expression of LIN9 mRNA (PMID 34911549)
- [Air Pollutants results in increased abundance of Ozone] which results in increased expression of LIN9 mRNA (PMID 34911549)
- [Air Pollutants results in increased abundance of Ozone] which results in increased expression of LIPA mRNA (PMID 34911549)
- [Air Pollutants results in increased abundance of [Ozone co-treated with Soot]] which results in decreased expression of LIPG mRNA (PMID 34911549)
- [Air Pollutants results in increased abundance of Ozone] which results in decreased expression of LIPG mRNA (PMID 34911549)
- [Air Pollutants results in increased abundance of [Ozone co-treated with Soot]] which results in increased expression of LLGL2 mRNA (PMID 34911549)
- [Air Pollutants results in increased abundance of [Ozone co-treated with Soot]] which results in decreased expression of LMBR1L mRNA (PMID 34911549)
- [Air Pollutants results in increased abundance of Ozone] which results in decreased expression of LMBR1L mRNA (PMID 34911549)
- [Air Pollutants results in increased abundance of [Ozone co-treated with Soot]] which results in decreased expression of LMCD1 mRNA (PMID 34911549)
- [Air Pollutants results in increased abundance of [Ozone co-treated with Soot]] which results in increased expression of LMNB1 mRNA (PMID 34911549)
- [Air Pollutants results in increased abundance of Ozone] which results in increased expression of LMNB1 mRNA (PMID 34911549)
- [Air Pollutants results in increased abundance of [Ozone co-treated with Soot]] which results in increased expression of LMNB2 mRNA (PMID 34911549)
- [Air Pollutants results in increased abundance of Ozone] which results in increased expression of LMNB2 mRNA (PMID 34911549)
- [Air Pollutants results in increased abundance of [Ozone co-treated with Soot]] which results in decreased expression of LMNTD1 mRNA (PMID 34911549)
- [Air Pollutants results in increased abundance of Ozone] which results in decreased expression of LMNTD1 mRNA (PMID 34911549)
- [Air Pollutants results in increased abundance of Ozone] which results in decreased expression of LMO4 mRNA (PMID 27106289)
- [Air Pollutants results in increased abundance of [Ozone co-treated with Soot]] which results in increased expression of LMO7 mRNA (PMID 34911549)
- [Air Pollutants results in increased abundance of Ozone] which results in increased expression of LMO7 mRNA (PMID 34911549)
- [Air Pollutants results in increased abundance of Ozone] which results in decreased expression of LMOD2 mRNA (PMID 34911549)
- [NOTCH3 gene mutant form affects the susceptibility to Ozone] which affects the expression of LNCPINT mRNA (PMID 25658374)
- [Air Pollutants results in increased abundance of [Ozone co-treated with Soot]] which results in increased expression of LONRF3 mRNA (PMID 34911549)
- [Air Pollutants results in increased abundance of Ozone] which results in increased expression of LONRF3 mRNA (PMID 27106289)
- [NOTCH3 gene mutant form affects the susceptibility to Ozone] which results in increased expression of LONRF3 mRNA (PMID 25658374)
- [Air Pollutants results in increased abundance of Ozone] which results in increased expression of LOX mRNA (PMID 34911549)
- [Air Pollutants results in increased abundance of [Ozone co-treated with Soot]] which results in increased expression of LPAR2 mRNA (PMID 34911549)
- [Air Pollutants results in increased abundance of Ozone] which results in increased expression of LPAR2 mRNA (PMID 34911549)
- [Air Pollutants results in increased abundance of [Ozone co-treated with Soot]] which results in decreased expression of LPAR5 mRNA (PMID 34911549)
- [Air Pollutants results in increased abundance of [Ozone co-treated with Soot]] which results in increased expression of LPCAT4 mRNA (PMID 34911549)
- [Air Pollutants results in increased abundance of [Ozone co-treated with Soot]] which results in decreased expression of LPIN2 mRNA (PMID 34911549)
- [Air Pollutants results in increased abundance of [Ozone co-treated with Soot]] which results in decreased expression of LRCH2 mRNA (PMID 34911549)
- [Air Pollutants results in increased abundance of [Ozone co-treated with Soot]] which results in increased expression of LRG1 mRNA (PMID 34911549)
- [Air Pollutants results in increased abundance of Ozone] which results in increased expression of LRG1 mRNA (PMID 27106289, 34911549)
- [NOTCH4 gene mutant form affects the susceptibility to Ozone] which results in decreased expression of LRG1 mRNA (PMID 25658374)
- TTPA protein affects the reaction [Ozone results in increased expression of LRG1 mRNA] (PMID 19555225)
- [Air Pollutants results in increased abundance of Ozone] which results in decreased expression of LRIT1 mRNA (PMID 27106289)
- [Air Pollutants results in increased abundance of [Ozone co-treated with Soot]] which results in increased expression of LRMDA mRNA (PMID 34911549)
- [Air Pollutants results in increased abundance of [Ozone co-treated with Soot]] which results in increased expression of LRP11 mRNA (PMID 34911549)
- [Air Pollutants results in increased abundance of Ozone] which results in increased expression of LRP11 mRNA (PMID 34911549)
- [Air Pollutants results in increased abundance of [Ozone co-treated with Soot]] which results in increased expression of LRP12 mRNA (PMID 34911549)
- [Air Pollutants results in increased abundance of Ozone] which results in increased expression of LRP12 mRNA (PMID 34911549)
- [Air Pollutants results in increased abundance of [Ozone co-treated with Soot]] which results in increased expression of LRP2 mRNA (PMID 34911549)
- [Air Pollutants results in increased abundance of Ozone] which results in increased expression of LRP2 mRNA (PMID 34911549)
- [Air Pollutants results in increased abundance of [Ozone co-treated with Soot]] which results in decreased expression of LRP5 mRNA (PMID 34911549)
- [Air Pollutants results in increased abundance of [Ozone co-treated with Soot]] which results in increased expression of LRP8 mRNA (PMID 34911549)
- [Air Pollutants results in increased abundance of Ozone] which results in increased expression of LRR1 mRNA (PMID 27106289)
- [Air Pollutants results in increased abundance of Ozone] which results in decreased expression of LRRC15 mRNA (PMID 27106289)
- [Air Pollutants results in increased abundance of [Ozone co-treated with Soot]] which results in increased expression of LRRC17 mRNA (PMID 34911549)
- [Air Pollutants results in increased abundance of Ozone] which results in decreased expression of LRRC17 mRNA (PMID 27106289)
- [Air Pollutants results in increased abundance of [Ozone co-treated with Soot]] which results in increased expression of LRRC23 mRNA (PMID 34911549)
- [Air Pollutants results in increased abundance of Ozone] which results in increased expression of LRRC23 mRNA (PMID 34911549)
- [Air Pollutants results in increased abundance of [Ozone co-treated with Soot]] which results in decreased expression of LRRC32 mRNA (PMID 34911549)
- [Air Pollutants results in increased abundance of [Ozone co-treated with Soot]] which results in increased expression of LRRC34 mRNA (PMID 34911549)
- [Air Pollutants results in increased abundance of [Ozone co-treated with Soot]] which results in decreased expression of LRRC36 mRNA (PMID 34911549)
- [Air Pollutants results in increased abundance of [Ozone co-treated with Soot]] which results in increased expression of LRRC40 mRNA (PMID 34911549)
- [Air Pollutants results in increased abundance of [Ozone co-treated with Soot]] which results in increased expression of LRRC46 mRNA (PMID 34911549)
- [Air Pollutants results in increased abundance of Ozone] which results in increased expression of LRRC46 mRNA (PMID 34911549)
- [Air Pollutants results in increased abundance of [Ozone co-treated with Soot]] which results in increased expression of LRRC59 mRNA (PMID 34911549)
- [Air Pollutants results in increased abundance of [Ozone co-treated with Soot]] which results in increased expression of LRRC73 mRNA (PMID 34911549)
- [Air Pollutants results in increased abundance of Ozone] which results in increased expression of LRRC73 mRNA (PMID 34911549)
- [Air Pollutants results in increased abundance of [Ozone co-treated with Soot]] which results in increased expression of LRRC74B mRNA (PMID 34911549)
- [Air Pollutants results in increased abundance of [Ozone co-treated with Soot]] which results in decreased expression of LRRC8A mRNA (PMID 34911549)
- [Air Pollutants results in increased abundance of Ozone] which results in increased expression of LRRC8C mRNA (PMID 34911549)
- [Air Pollutants results in increased abundance of [Ozone co-treated with Soot]] which results in increased expression of LRRCC1 mRNA (PMID 34911549)
- [Air Pollutants results in increased abundance of [Ozone co-treated with Soot]] which results in increased expression of LRRIQ1 mRNA (PMID 34911549)
- [Air Pollutants results in increased abundance of Ozone] which results in decreased expression of LRRN3 mRNA (PMID 27106289)
- [Air Pollutants results in increased abundance of [Ozone co-treated with Soot]] which results in increased expression of LRTM2 mRNA (PMID 34911549)
- [Air Pollutants results in increased abundance of Ozone] which results in increased expression of LRTM2 mRNA (PMID 34911549)
- [Air Pollutants results in increased abundance of [Ozone co-treated with Soot]] which results in increased expression of LRWD1 mRNA (PMID 34911549)
- [Air Pollutants results in increased abundance of Ozone] which results in decreased expression of LSAMP mRNA (PMID 34911549)
- [Air Pollutants results in increased abundance of [Ozone co-treated with Soot]] which results in increased expression of LSM2 mRNA (PMID 34911549)
- [Air Pollutants results in increased abundance of [Ozone co-treated with Soot]] which results in increased expression of LSM4 mRNA (PMID 34911549)
- [Air Pollutants results in increased abundance of [Ozone co-treated with Soot]] which results in increased expression of LSM5 mRNA (PMID 34911549)
- [Air Pollutants results in increased abundance of [Ozone co-treated with Soot]] which results in increased expression of LSM6 mRNA (PMID 34911549)
- [Air Pollutants results in increased abundance of [Ozone co-treated with Soot]] which results in decreased expression of LSP1 mRNA (PMID 34911549)
- [Air Pollutants results in increased abundance of [Ozone co-treated with Soot]] which results in increased expression of LSR mRNA (PMID 34911549)
- [Air Pollutants results in increased abundance of Ozone] which results in increased expression of LSS mRNA (PMID 34911549)
- [Air Pollutants results in increased abundance of [Ozone co-treated with Soot]] which results in decreased expression of LST1 mRNA (PMID 34911549)
- [LTA gene mutant form co-treated with TNF gene mutant form co-treated with LTB gene mutant form] results in decreased susceptibility to Ozone (PMID 20032013)
- LTA gene mutant form results in decreased susceptibility to Ozone (PMID 20032013)
- [Air Pollutants results in increased abundance of Ozone] which results in decreased expression of LTB mRNA (PMID 34911549)
- [Air Pollutants results in increased abundance of [Ozone co-treated with Soot]] which results in decreased expression of LTBP4 mRNA (PMID 34911549)
- [Air Pollutants results in increased abundance of Ozone] which results in decreased expression of LTBP4 mRNA (PMID 34911549)
- [Air Pollutants results in increased abundance of [Ozone co-treated with Soot]] which results in increased expression of LTF mRNA (PMID 34911549)
- [Air Pollutants results in increased abundance of Ozone] which results in increased expression of LTF mRNA (PMID 34911549)
- [Air Pollutants results in increased abundance of Ozone] which results in decreased expression of LY6A mRNA (PMID 34911549)
- [Air Pollutants results in increased abundance of [Ozone co-treated with Soot]] which results in decreased expression of LY6A2 mRNA (PMID 34911549)
- [Air Pollutants results in increased abundance of [Ozone co-treated with Soot]] which results in decreased expression of LY6D mRNA (PMID 34911549)
- [Air Pollutants results in increased abundance of Ozone] which results in increased expression of LY6F mRNA (PMID 27106289)
- [Air Pollutants results in increased abundance of [Ozone co-treated with Soot]] which results in increased expression of LY6G6C mRNA (PMID 34911549)
- [Air Pollutants results in increased abundance of Ozone] which results in increased expression of LY6G6C mRNA (PMID 34911549)
- [Air Pollutants results in increased abundance of Ozone] which results in increased expression of LY75 mRNA (PMID 34911549)
- [Air Pollutants results in increased abundance of [Ozone co-treated with Soot]] which results in decreased expression of LY86 mRNA (PMID 34911549)
- [Air Pollutants results in increased abundance of Ozone] which results in decreased expression of LY86 mRNA (PMID 34911549)
- [Air Pollutants results in increased abundance of [Ozone co-treated with Soot]] which results in decreased expression of LY9 mRNA (PMID 34911549)
- [Air Pollutants results in increased abundance of [Ozone co-treated with Soot]] which results in increased expression of LYPD6B mRNA (PMID 34911549)
- [Air Pollutants results in increased abundance of Ozone] which results in increased expression of LYRM9 mRNA (PMID 34911549)
- [Air Pollutants results in increased abundance of [Ozone co-treated with Soot]] which results in decreased expression of LYSMD2 mRNA (PMID 34911549)
- [Air Pollutants results in increased abundance of Ozone] which results in decreased expression of LYSMD2 mRNA (PMID 34911549)
- [Air Pollutants results in increased abundance of [Ozone co-treated with Soot]] which results in decreased expression of LYVE1 mRNA (PMID 34911549)
- [Air Pollutants results in increased abundance of Ozone] which results in decreased expression of LYVE1 mRNA (PMID 34911549)
- [Air Pollutants results in increased abundance of [Ozone co-treated with Soot]] which results in decreased expression of LYZ1 mRNA (PMID 34911549)
- [Air Pollutants results in increased abundance of Ozone] which results in increased expression of LZTR1 mRNA (PMID 34911549)
- [Air Pollutants results in increased abundance of [Ozone co-treated with Soot]] which results in increased expression of M1AP mRNA (PMID 34911549)
- [Air Pollutants results in increased abundance of Ozone] which results in increased expression of M1AP mRNA (PMID 34911549)
- [Air Pollutants results in increased abundance of [Ozone co-treated with Soot]] which results in increased expression of MAB21L3 mRNA (PMID 34911549)
- [Air Pollutants results in increased abundance of Ozone] which results in increased expression of MAB21L3 mRNA (PMID 34911549)
- [Air Pollutants results in increased abundance of [Ozone co-treated with Soot]] which results in increased expression of MAB21L4 mRNA (PMID 34911549)
- [Air Pollutants results in increased abundance of Ozone] which results in increased expression of MAB21L4 mRNA (PMID 34911549)
- [Air Pollutants results in increased abundance of [Ozone co-treated with Soot]] which results in decreased expression of MACF1 mRNA (PMID 34911549)
- [Air Pollutants results in increased abundance of Ozone] which results in decreased expression of MACF1 mRNA (PMID 34911549)
- [Air Pollutants results in increased abundance of [Ozone co-treated with Soot]] which results in increased expression of MAD2L1 mRNA (PMID 34911549)
- [Air Pollutants results in increased abundance of Ozone] which results in increased expression of MAD2L1 mRNA (PMID 27106289, 34911549)
- TTPA protein affects the reaction [Ozone results in increased expression of MAD2L1 mRNA] (PMID 19555225)
- [Air Pollutants results in increased abundance of [Ozone co-treated with Soot]] which results in increased expression of MAD2L2 mRNA (PMID 34911549)
- [Air Pollutants results in increased abundance of [Ozone co-treated with Soot]] which results in decreased expression of MADD mRNA (PMID 34911549)
- [Air Pollutants results in increased abundance of Ozone] which results in decreased expression of MAF mRNA (PMID 34911549)
- [Air Pollutants results in increased abundance of Ozone] which results in increased expression of MAF mRNA (PMID 27106289)
- [Air Pollutants results in increased abundance of [Ozone co-treated with Soot]] which results in decreased expression of MAF1 mRNA (PMID 34911549)
- [Air Pollutants results in increased abundance of [Ozone co-treated with Soot]] which results in increased expression of MAFF mRNA (PMID 34911549)
- [Air Pollutants results in increased abundance of Ozone] which results in increased expression of MAFF mRNA (PMID 34911549)
- [Air Pollutants results in increased abundance of [Ozone co-treated with Soot]] which results in decreased expression of MAFK mRNA (PMID 34911549)
- [Air Pollutants results in increased abundance of Ozone] which results in decreased expression of MAFK mRNA (PMID 34911549)
- [Air Pollutants results in increased abundance of [Ozone co-treated with Soot]] which results in decreased expression of MAGEE1 mRNA (PMID 34911549)
- [Air Pollutants results in increased abundance of Ozone] which results in decreased expression of MAGI2 mRNA (PMID 34911549)
- [Air Pollutants results in increased abundance of Ozone] which results in increased expression of MAGI3 mRNA (PMID 34911549)
- [Air Pollutants results in increased abundance of [Ozone co-treated with Soot]] which results in increased expression of MAL mRNA (PMID 34911549)
- [Air Pollutants results in increased abundance of Ozone] which results in increased expression of MAL mRNA (PMID 34911549)
- [NOTCH3 gene mutant form affects the susceptibility to Ozone] which results in increased expression of MAL mRNA (PMID 25658374)
- TTPA protein affects the reaction [Ozone results in increased expression of MAL mRNA] (PMID 19555225)
- [NOTCH3 gene mutant form affects the susceptibility to Ozone] which affects the expression of MALAT1 mRNA (PMID 25658374)
- [Air Pollutants results in increased abundance of Ozone] which results in increased expression of MALT1 mRNA (PMID 34911549)
- [Air Pollutants results in increased abundance of [Ozone co-treated with Soot]] which results in decreased expression of MAMDC2 mRNA (PMID 34911549)
- [Air Pollutants results in increased abundance of Ozone] which results in decreased expression of MAMDC2 mRNA (PMID 27106289, 34911549)
- [Air Pollutants results in increased abundance of [Ozone co-treated with Soot]] which results in decreased expression of MAML2 mRNA (PMID 34911549)
- [Air Pollutants results in increased abundance of [Ozone co-treated with Soot]] which results in decreased expression of MAML3 mRNA (PMID 34911549)
- [Air Pollutants results in increased abundance of [Ozone co-treated with Soot]] which results in decreased expression of MAMLD1 mRNA (PMID 34911549)
- [Air Pollutants results in increased abundance of [Ozone co-treated with Soot]] which results in decreased expression of MAN2C1 mRNA (PMID 34911549)
- [Air Pollutants results in increased abundance of Ozone] which results in decreased expression of MAN2C1 mRNA (PMID 34911549)
- [Air Pollutants results in increased abundance of [Ozone co-treated with Soot]] which results in increased expression of MANF mRNA (PMID 34911549)
- [Air Pollutants results in increased abundance of [Ozone co-treated with Soot]] which results in increased expression of MAP1A mRNA (PMID 34911549)
- [Air Pollutants results in increased abundance of Ozone] which results in increased expression of MAP1A mRNA (PMID 27106289)
- [Air Pollutants results in increased abundance of [Ozone co-treated with Soot]] which results in increased expression of MAP2 mRNA (PMID 34911549)
- [Air Pollutants results in increased abundance of Ozone] which results in increased expression of MAP2 mRNA (PMID 34911549)
- [Air Pollutants results in increased abundance of [Ozone co-treated with Soot]] which results in decreased expression of MAP2K6 mRNA (PMID 34911549)
- [Air Pollutants results in increased abundance of Ozone] which results in decreased expression of MAP2K6 mRNA (PMID 34911549)
- [Air Pollutants results in increased abundance of [Ozone co-treated with Soot]] which results in decreased expression of MAP3K1 mRNA (PMID 34911549)
- [Air Pollutants results in increased abundance of [Ozone co-treated with Soot]] which results in decreased expression of MAP3K11 mRNA (PMID 34911549)
- [Air Pollutants results in increased abundance of [Ozone co-treated with Soot]] which results in decreased expression of MAP3K3 mRNA (PMID 34911549)
- [Air Pollutants results in increased abundance of [Ozone co-treated with Soot]] which results in decreased expression of MAP3K6 mRNA (PMID 34911549)
- [Air Pollutants results in increased abundance of Ozone] which results in decreased expression of MAP3K6 mRNA (PMID 27106289, 34911549)
- pyrazolanthrone inhibits the reaction [Ozone results in increased expression of MAP3K6 mRNA] (PMID 17460151)
- [Air Pollutants results in increased abundance of [Ozone co-treated with Soot]] which results in decreased expression of MAP3K8 mRNA (PMID 34911549)
- [Air Pollutants results in increased abundance of [Ozone co-treated with Soot]] which results in increased expression of MAP3K9 mRNA (PMID 34911549)
- [Air Pollutants results in increased abundance of Ozone] which results in increased expression of MAP3K9 mRNA (PMID 34911549)
- [Air Pollutants results in increased abundance of [Ozone co-treated with Soot]] which results in decreased expression of MAP4K2 mRNA (PMID 34911549)
- [Air Pollutants results in increased abundance of Ozone] which results in decreased expression of MAP4K2 mRNA (PMID 34911549)
- [Air Pollutants results in increased abundance of [Ozone co-treated with Soot]] which results in increased expression of MAP9 mRNA (PMID 34911549)
- Ozone results in increased phosphorylation of and results in increased activity of MAPK1 protein (PMID 18207479)
- TNF protein affects the reaction [Ozone results in increased phosphorylation of and results in increased activity of MAPK1 protein] (PMID 18207479)
- [Air Pollutants results in increased abundance of Ozone] which results in decreased expression of MAPK10 mRNA (PMID 34911549)
- [Air Pollutants results in increased abundance of [Ozone co-treated with Soot]] which results in increased expression of MAPK13 mRNA (PMID 34911549)
- [Air Pollutants results in increased abundance of Ozone] which results in increased expression of MAPK13 mRNA (PMID 34911549)
- [[Air Pollutants results in increased abundance of Ozone] which co-treated with Ovalbumin] results in increased phosphorylation of MAPK14 protein (PMID 24188200)
- [Air Pollutants results in increased abundance of Ozone] which results in increased phosphorylation of MAPK14 protein (PMID 25010831, 26731380)
- alpha-Tocopherol inhibits the reaction [[Ovalbumin co-treated with Ozone] results in increased phosphorylation of MAPK14 protein] (PMID 29284473)
- Budesonide inhibits the reaction [Ozone results in increased phosphorylation of MAPK14 protein] (PMID 28279894)
- Dexamethasone inhibits the reaction [Ozone promotes the reaction [Ovalbumin results in increased phosphorylation of MAPK14 protein]] (PMID 25287866)
- [Ovalbumin co-treated with Ozone] results in increased phosphorylation of MAPK14 protein (PMID 29284473)
- Ovalbumin promotes the reaction [Ozone results in increased phosphorylation of MAPK14 protein] (PMID 29284473)
- Ozone promotes the reaction [Ovalbumin results in increased phosphorylation of MAPK14 protein] (PMID 25287866)
- Progesterone inhibits the reaction [Ozone results in increased phosphorylation of MAPK14 protein] (PMID 28279894)
- SB 239063 inhibits the reaction [[Air Pollutants results in increased abundance of Ozone] promotes the reaction [Ovalbumin results in increased phosphorylation of MAPK14 protein]] (PMID 24188200)
- SB 239063 inhibits the reaction [[[Air Pollutants results in increased abundance of Ozone] which co-treated with Ovalbumin] results in increased phosphorylation of MAPK14 protein] (PMID 24188200)
- SB 239063 inhibits the reaction [[Ovalbumin co-treated with Ozone] results in increased phosphorylation of MAPK14 protein] (PMID 29284473)
- SB 239063 inhibits the reaction [Ozone promotes the reaction [Ovalbumin results in increased phosphorylation of MAPK14 protein]] (PMID 25287866)
- sodium bisulfide inhibits the reaction [[Air Pollutants results in increased abundance of Ozone] which results in increased phosphorylation of MAPK14 protein] (PMID 25010831, 26731380)
- [Air Pollutants results in increased abundance of [Ozone co-treated with Soot]] which results in decreased expression of MAPK1IP1 mRNA (PMID 34911549)
- [Air Pollutants results in increased abundance of Ozone] which results in decreased expression of MAPK1IP1 mRNA (PMID 34911549)
- Ozone results in increased phosphorylation of and results in increased activity of MAPK3 protein (PMID 18207479)
- TNF protein affects the reaction [Ozone results in increased phosphorylation of and results in increased activity of MAPK3 protein] (PMID 18207479)
- [Air Pollutants results in increased abundance of Ozone] which results in decreased expression of MAPK8 mRNA (PMID 27106289)
- [Air Pollutants results in increased abundance of [Ozone co-treated with Soot]] which results in decreased expression of MAPK8IP3 mRNA (PMID 34911549)
- [Air Pollutants results in increased abundance of Ozone] which results in decreased expression of MAPK8IP3 mRNA (PMID 34911549)
- [Air Pollutants results in increased abundance of [Ozone co-treated with Soot]] which results in decreased expression of MAPK9 mRNA (PMID 34911549)
- [Air Pollutants results in increased abundance of [Ozone co-treated with Soot]] which results in increased expression of MAPRE1 mRNA (PMID 34911549)
- [Air Pollutants results in increased abundance of Ozone] which results in increased expression of MAPRE1 mRNA (PMID 34911549)
- [Air Pollutants results in increased abundance of [Ozone co-treated with Soot]] which results in decreased expression of MAPT mRNA (PMID 34911549)
- [Air Pollutants results in increased abundance of Ozone] which results in decreased expression of MAPT mRNA (PMID 27106289, 34911549)
- [Air Pollutants results in increased abundance of [Ozone co-treated with Soot]] which results in decreased expression of MARCHF1 mRNA (PMID 34911549)
- [Air Pollutants results in increased abundance of [Ozone co-treated with Soot]] which results in decreased expression of MARCHF2 mRNA (PMID 34911549)
- [Air Pollutants results in increased abundance of Ozone] which results in decreased expression of MARCHF2 mRNA (PMID 34911549)
- [Air Pollutants results in increased abundance of [Ozone co-treated with Soot]] which results in decreased expression of MARCHF4 mRNA (PMID 34911549)
- [Air Pollutants results in increased abundance of Ozone] which results in decreased expression of MARCHF4 mRNA (PMID 34911549)
- [Air Pollutants results in increased abundance of [Ozone co-treated with Soot]] which results in increased expression of MARCKSL1 mRNA (PMID 34911549)
